An enzyme

[Reaction]
3-beta-D-glucosyl-D-glucose + phosphate = D-glucose + alpha-D-glucose 1-phosphate

[Reactions in KEGG]
Laminaribiose + Orthophosphate <=> D-Glucose + D-Glucose 1-phosphate (R06058)
Laminaribiose + Orthophosphate <=> D-Glucose + D-Glucose 1-phosphate (R00953)

[Substrates]
3-beta-D-glucosyl-D-glucose; phosphate

[Products]
D-glucose; alpha-D-glucose 1-phosphate

Name of this enzyme: laminaribiose phosphorylase
EC 2.4.1.31
Class: Transferases > Glycosyltransferases > Hexosyltransferases
Systematic name: 3-beta-D-glucosyl-D-glucose:phosphate alpha-D-glucosyltransferase

[Comment]
Also acts on 1,3-beta-D-oligoglucans. Differs in specificity from EC 2.4.1.30 (1,3-beta-oligoglucan phosphorylase) and EC 2.4.1.97 (1,3-beta-D-glucan phosphorylase).

[History]
EC 2.4.1.31 created 1972

[References]
Goldemberg SH et al. Beta-1,3-oligoglucan: orthophosphate glucosyltransferase from Euglena gracilis. J Biol Chem 241:45-50 (1966) PMID:5901055
Manners DJ and Taylor DC. Studies on carbohydrate metabolizing enzymes. XVI. Specificity of laminaribiose phosphorylase from Astasia ocellata. Arch Biochem Biophys 121:443-51 (1967) PMID:6057111
